NR0B2: pathway-derived functional interactions
Reactome functional interaction network. Organism: Homo sapiens.

NR0B2 acts on [activation, expression control, inhibition] JUN.
NR0B2 acts on and is inhibited (-) by [activation, inhibition] RELA.
NR0B2 inhibits (-) and is acted on by [activation, expression control, inhibition] SP1.
NR0B2 is acted on by [expression control] CEBPB, CTCF, E2F6, EGR1, EP300, FOS, FOSL2, FOXA1, FOXA2, GATA1, GATA2, HDAC2, HEY1, HNF4A, IRF1, JUND, MAFK, MAX, MYC, RAD21, RXRA, SMARCA4, SPI1, TAF1, TAL1, TBP, TCF7L2, USF1, YY1.
NR0B2 is functionally linked, without direction, to [same complex, shared input] ESR1, ESR2, MED1, NCOR1, NCOR2.
NR0B2 is inhibited by (-) [inhibition, same complex, shared input] PPARA.